# alpha-D-Glutamyl phosphate
KEGG compound C03734

[Properties]
- Formula: C5H10NO7P
- Exact mass: 227.0195
- Mol weight: 227.11

[Cross-references]
- PubChem: 6497
- ChEBI: 28459
- NIKKAJI: J2.745.304J
